Reaction: O2 + 2-Oxoglutarate <-> H2O + 3 CO2 + Ethylene (SABIO-RK)
KEGG Reaction: R09784
MetaNetX Reaction: MNXR113188
Rhea Reaction: 31523 31524 31525 31526
MetaCyc Reaction: RXN-12538

Penicillium digitatum: Acting on single donors with incorporation of molecular oxygen (EC 1.13). Source: Purification and properties of an ethylene-forming enzyme from Pseudomonas syringae pv. phaseolicola PK2 (PMID 1770346).
  - 2-Oxoglutarate + O2 => Ethylene + CO2 + H2O; cofactor L-Arginine, Fe2+; pH 8, 25 °C; Km(L-Arginine) 6e-05 M, concentration(L-Arginine) 0.001 M, concentration(2-Oxoglutarate) 0.001 M, Km(2-Oxoglutarate) 3.8e-05 M, Km(Fe2+) 4e-05 M, concentration(Fe2+) 7.5e-05 M
Pseudomonas syringae phaseolicola: Acting on single donors with incorporation of molecular oxygen (EC 1.13), efe (P32021). Source: Purification and properties of an ethylene-forming enzyme from Pseudomonas syringae pv. phaseolicola PK2 (PMID 1770346).
  - O2 + 2-Oxoglutarate => H2O + Ethylene + CO2; cofactor Fe2+, L-Arginine; pH 7.5, 25 °C; Km(2-Oxoglutarate) 1.9e-05 M, concentration(Fe2+) 0.0002 M, Km(L-Arginine) 1.8e-05 M, concentration(2-Oxoglutarate) 0.00025 M, Km(Fe2+) 5.9e-05 M, concentration(L-Arginine) 0.0002 M